Pathway figure: Rhinovirus -induced SIRT-1 via TLR2 regulates subsequent type I and type III interferon responses in airway epithelial cells
Paper: Rhinovirus -induced SIRT-1 via TLR2 regulates subsequent type I and type III interferon responses in airway epithelial cells. Nathaniel Xander, et al. J Immunol. ;203(9):2508-2519. PMC6810856, F10
Candidate Homo sapiens genes, from OCR of the figure and alias matching: TLR1, TLR6, TLR2, STAT1, STAT2, IRF9, SIRT1, IRF3

Caption: Illustration showing defective mechanisms in COPD airway epithelial cells that leads to exaggerated IFN responses to RV infectionIn normal cells RV-induced TLR2 signaling induces SIRT-1 activation, which in turn limits amplification of RV-stimulated IFN expression by inhibiting JAK/STAT pathway. COPD cells are defective in both TLR2 signaling and expression of SIRT-1 which leads to excessive amplification of RV-induced IFN expression.
